(R,R)-hydrobenzoin (Homo sapiens): relations recorded in HumanCyc
Pathway Commons derived these pairs by rule from the database's reactions. Any PMIDs belong to those reactions, and may not test the pair.

(R,R)-hydrobenzoin is produced from cis-stilbene oxide.